Reaction: Malonyl-CoA + N6-D-Biotinyl-L-lysine <-> Acetyl-CoA + N6-D-Carboxybiotinyl-L-lysine (SABIO-RK)

Escherichia coli: acetyl-CoA carboxytransferase (EC 2.1.3.15), accA (P0ABD5), accD (P0A9Q5). Source: A tale of two functions: enzymatic activity and translational repression by carboxyltransferase (PMID 19965770).
  - Malonyl-CoA + N6-D-Biotinyl-L-lysine => N6-D-Carboxybiotinyl-L-lysine + Acetyl-CoA; rate law Michaelis-Menten; recombinant; 25 °C; Km(N6-D-Biotinyl-L-lysine) 0.0114 ± 0.0004 M, concentration(Malonyl-CoA) 0.0001 M, Vmax 3.517 ± 0.1167 s^-1
  - Malonyl-CoA + N6-D-Biotinyl-L-lysine => Acetyl-CoA + N6-D-Carboxybiotinyl-L-lysine; rate law Michaelis-Menten; recombinant; 25 °C; concentration(N6-D-Biotinyl-L-lysine) 0.02 M, Vmax 3.517 ± 0.1167 s^-1, Km(Malonyl-CoA) 4e-05 ± 5.6e-06 M
  - Malonyl-CoA + N6-D-Biotinyl-L-lysine => N6-D-Carboxybiotinyl-L-lysine + Acetyl-CoA
  - N6-D-Biotinyl-L-lysine + Malonyl-CoA => N6-D-Carboxybiotinyl-L-lysine + Acetyl-CoA
  - Malonyl-CoA + N6-D-Biotinyl-L-lysine => Acetyl-CoA + N6-D-Carboxybiotinyl-L-lysine
  - N6-D-Biotinyl-L-lysine + Malonyl-CoA => Acetyl-CoA + N6-D-Carboxybiotinyl-L-lysine